beta-D-glucosyl-(1->3)-O-lithocholate + H2O = lithocholate + D-glucose
Rhea reaction RHEA:58344

Left side:
- beta-D-glucosyl-(1->3)-O-lithocholate [lithocholate-3-O-β-D-glucoside(1−)]: CHEBI:142611; formula C30H49O8, charge -1; SMILES C[C@H](CCC(=O)[O-])[C@H]1CC[C@H]2[C@@H]3CC[C@@H]4C[C@H](O[C@@H]5O[C@H](CO)[C@@H](O)[C@H](O)[C@H]5O)CC[C@]4(C)[C@H]3CC[C@]12C
- H2O [water]: CHEBI:15377; formula H2O, charge 0; SMILES O
Right side:
- lithocholate: CHEBI:29744; formula C24H39O3, charge -1; SMILES C[C@H](CCC(=O)[O-])[C@H]1CC[C@H]2[C@@H]3CC[C@@H]4C[C@H](O)CC[C@]4(C)[C@H]3CC[C@]12C
- D-glucose [D-glucopyranose]: CHEBI:4167; formula C6H12O6, charge 0; SMILES OC[C@H]1OC(O)[C@H](O)[C@@H](O)[C@@H]1O
Reaction SMILES (left to right): [H][C@]12CC[C@]3([H])[C@]([H])(CC[C@@]4(C)[C@@]3([H])CC[C@]4([H])[C@H](C)CCC(=O)[O-])[C@@]1(C)CC[C@@H](O[C@@H]1O[C@H](CO)[C@@H](O)[C@H](O)[C@H]1O)C2.[H]O[H]>>[H][C@]12CC[C@]3([H])[C@]([H])(CC[C@@]4(C)[C@@]3([H])CC[C@]4([H])[C@H](C)CCC(=O)[O-])[C@@]1(C)CC[C@@H](O)C2.OC[C@H]1OC(O)[C@H](O)[C@@H](O)[C@@H]1O
Status: approved, chemically balanced.

Enzymes curated in Swiss-Prot (3 proteins, 3 organisms):
- Homo sapiens (Human): GBA2, Non-lysosomal glucosylceramidase (Q9HCG7; physiological direction left-to-right; experimental; PMID:11489889, PMID:17080196, PMID:9111029)
- Mus musculus (Mouse): Gba2, Non-lysosomal glucosylceramidase (Q69ZF3; physiological direction left-to-right; experimental; PMID:17080196)
- Rattus norvegicus (Rat): Gba2, Non-lysosomal glucosylceramidase (Q5M868; physiological direction left-to-right; by similarity)

Literature: PMID:11489889, PMID:9111029
